iACB23LX: Novel high-quality model of A. baumannii ATCC 17978 (BioModels MODEL2309120001): Microbial metabolism in diverse environments (part 2 of 2)
Organism: Acinetobacter baumannii ATCC 17978
180 reactions and 223 genes.

90. 3-hydroxycinnamate hydroxylase (3HCINNMH), EC 1.14.13.127
   3-hydroxycinnamic acid + H+ + NADH + O2 => 2,3-dihydroxicinnamic acid + H2O + NAD+  (cytosol)
   Genes: YP_001084111.1
   Rhea 27846, 27847; KEGG R06787; MetaNetX MNXR94893

91. 2,3-dihydroxycinnamate 1,2-dioxygenase (DHCINDO), EC 1.13.11.16
   2,3-dihydroxicinnamic acid + O2 => H+ + 2-hydroxy-6-ketononatrienedioate  (cytosol)
   KEGG R06788; MetaNetX MNXR97379

92. 2-hydroxy-6-ketononotrienedioate hydrolase (HKNTDH), EC 3.7.1.14
   H2O + 2-hydroxy-6-ketononatrienedioate => Fumarate + H+ + 2-Oxopent-4-enoate  (cytosol)
   KEGG R06789; MetaNetX MNXR138519

93. Maleate cis trans isomerase (MALEI), EC 5.2.1.1
   Maleate <=> Fumarate  (cytosol)
   Rhea 13169, 13170; KEGG R01087; MetaNetX MNXR101342

94. 2-oxopent-4-enoate hydratase (OP4ENH), EC 4.2.1.80
   H2O + 2-Oxopent-4-enoate => 4-Hydroxy-2-oxopentanoate  (cytosol)
   Rhea 22580, 22581; KEGG R02601; MetaNetX MNXR126136

95. 4-hydroxy-2-oxopentanoate aldolase (HOPNTAL), EC 4.1.2.n4, 4.1.3.39
   4-Hydroxy-2-oxopentanoate => Acetaldehyde + Pyruvate  (cytosol)
   KEGG R00750; MetaNetX MNXR100679

96. 3-(3-hydroxy-phenyl)propionate hydroxylase (3HPPPNH), EC 1.14.13.127
   3-(3-hydroxy-phenyl)propionate + H+ + NADH + O2 => 3-(2,3-Dihydroxyphenyl)propanoate + H2O + NAD+  (cytosol)
   Genes: YP_001084111.1
   Rhea 24785, 24786; KEGG R06786; MetaNetX MNXR94903

97. 2,3-dihydroxypheylpropionate 1,2-dioxygenase (HPPPNDO), EC 1.13.11.16
   3-(2,3-Dihydroxyphenyl)propanoate + O2 => H+ + 2-Hydroxy-6-oxonona-2,4-diene-1,9-dioate  (cytosol)
   Rhea 23840, 23841; KEGG R04376; MetaNetX MNXR100695

98. 2-hydroxy-6-ketonona-2,4-dienedioic acid hydrolase (HKNDDH), EC 3.7.1.14
   H2O + 2-Hydroxy-6-oxonona-2,4-diene-1,9-dioate => H+ + 2-Oxopent-4-enoate + Succinate  (cytosol)
   KEGG R02603; MetaNetX MNXR138518

99. 6 hydroxynicotinic acid monooxygenase (6HNACMO), EC 1.14.13.114
   6-Hydroxynicotinate + 2 H+ + NADH + O2 => CO2 + 2,5-Dihydroxypyridine + H2O + NAD+  (cytosol)
   Rhea 27333, 27334; KEGG R08764; MetaNetX MNXR95097

100. 2 5 dihydroxypyridine dioxygenase (PYRDOX), EC 1.13.11.9
   2,5-Dihydroxypyridine + O2 => H+ + N-Formyl maleamic acid  (cytosol)
   Rhea 27522, 27523; KEGG R09125; MetaNetX MNXR103381

101. N Formyl maleate deformylase (NFMLDF), EC 3.5.1.106
   H2O + N-Formyl maleamic acid => Formate + H+ + Maleamate  (cytosol)
   Rhea 30843, 30844; KEGG R09126; MetaNetX MNXR101944

102. Formate dehydrogenase (FDH), EC 1.2.1.2
   Formate + NAD+ => CO2 + NADH  (cytosol)
   Genes: YP_001085029.1 or YP_001085658.1 or YP_001085659.1
   Rhea 15985, 15986; KEGG R00519; MetaNetX MNXR99475

103. Pyrazinamidase (PYRZAM), EC 3.5.1.107
   H2O + Maleamate => Maleate + Ammonium  (cytosol)
   Rhea 27385, 27386; KEGG R03540; MetaNetX MNXR101345

104. L-aminoadipate-semialdehyde dehydrogenase (NADH) (AASAD3), EC 1.2.1.31
   L 2 Aminoadipate 6 semialdehyde + H2O + NAD+ => L 2 Aminoadipate + 2 H+ + NADH  (cytosol)
   Rhea 12308, 12309; KEGG R03102; MetaNetX MNXR95158

105. Aldehyde dehydrogenase (phenylacetaldehyde, NAD) (ALDD19xr), EC 1.2.1.39, 1.2.1.5
   H2O + NAD+ + Phenylacetaldehyde <=> 2 H+ + NADH + Phenylacetic acid  (cytosol)
   Genes: YP_001084881.1 or YP_001084882.1
   Rhea 21392, 21393; KEGG R02536; MetaNetX MNXR95743

106. Phenylacetate-CoA ligase (PACCOAL), EC 6.2.1.30
   ATP + CoA + Phenylacetic acid => AMP + Phenylacetyl-CoA + Diphosphate  (cytosol)
   Genes: YP_001084375.1
   Rhea 20956, 20957; KEGG R02539; MetaNetX MNXR102315

107. Allophanate hydrolase (ALPHNH), EC 3.5.1.54
   Allophanate + H2O + 3 H+ => 2 CO2 + 2 Ammonium  (cytosol)
   Genes: YP_001084299.1 or YP_001084307.1
   Rhea 19029, 19030; KEGG R00005; MetaNetX MNXR95786

108. Amidase (AMID2), EC 3.5.1.11, 3.5.1.4
   H2O + 2 Phenylacetamide => Ammonium + Phenylacetic acid  (cytosol)
   Genes: YP_001084313.1 or YP_001084894.1
   KEGG R02540; MetaNetX MNXR95813

109. L-ascorbate 6-phosphate lactonase (ASCBPL), EC 3.1.1.-
   L-ascorbate-6-phosphate + H2O => 3-keto-L-gulonate-6-phosphate + H+  (cytosol)
   Rhea 28803, 28804; KEGG R07677; MetaNetX MNXR138067

110. 3-keto-L-gulonate 6-phosphate decarboxylase (KG6PDC), EC 4.1.1.85
   3-keto-L-gulonate-6-phosphate + H+ => CO2 + L-Xylulose 5-phosphate  (cytosol)
   Rhea 14353, 14354; KEGG R07125; MetaNetX MNXR100935

111. L-xylulose 5-phosphate 3-epimerase (X5PL3E), EC 5.-.-.-, 5.1.3.22
   L-Xylulose 5-phosphate => L-Ribulose 5-phosphate  (cytosol)
   Rhea 18497, 18498; KEGG R03244; MetaNetX MNXR105224

112. L-ribulose-phosphate 4-epimerase (RBP4E), EC 5.1.3.4
   L-Ribulose 5-phosphate <=> D-Xylulose 5-phosphate  (cytosol)
   Rhea 22368, 22369; KEGG R05850; MetaNetX MNXR103434

113. Ribulose 5-phosphate 3-epimerase (RPE), EC 5.1.3.1
   D-Ribulose 5-phosphate <=> D-Xylulose 5-phosphate  (cytosol)
   Genes: YP_001083751.1
   Rhea 13677, 13678; KEGG R01529; MetaNetX MNXR104083

114. Butanol synthase (BTS), EC 1.1.1.-
   Butanal + H+ + NADH <=> 1-Butanol + NAD+  (cytosol)
   Genes: YP_001083459.1 or YP_001083627.1 or YP_001083982.1 or YP_001084154.1 or YP_001084159.1 or YP_001084164.1 or YP_001084213.1 or YP_001085229.1 or YP_001086012.1 or YP_001086363.1 or YP_001086427.1
   Rhea 33199, 33200; KEGG R03544; MetaNetX MNXR95728

115. Butanol synthase (NADPH) (BTS_nadph), EC 1.1.1.-, 1.1.1.1, 1.1.1.188, 1.1.1.2, 1.1.1.21
   Butanal + H+ + NADPH => 1-Butanol + NADP+  (cytosol)
   KEGG R03545; MetaNetX MNXR95729

116. Benzaldehyde dehydrogenase (BZDH), EC 1.2.1.28, 1.2.1.29
   Benzaldehyde + H2O + NAD+ <=> Benzoate + 2 H+ + NADH  (cytosol)
   Rhea 11840, 11841; KEGG R01419, R01486; MetaNetX MNXR96365

117. Benzoate 1,2-dioxygenase (BZ12DOX), EC 1.14.12.10
   Benzoate + H+ + NADH + O2 => Cis-1,2-Dihydroxycyclohexa-3,5-diene-1-carboxylate + NAD+  (cytosol)
   Genes: YP_001084889.1 or (YP_001084245.1 and YP_001084246.1 and YP_001084247.1)
   Rhea 12633, 12634; KEGG R05621; MetaNetX MNXR96359

118. 1,2-dihydrodihydroxybenzoate dehydrogenase (BZDIOLDH), EC 1.3.1.25
   Cis-1,2-Dihydroxycyclohexa-3,5-diene-1-carboxylate + NAD+ => Catechol + CO2 + NADH  (cytosol)
   Genes: YP_001084244.2
   Rhea 11560, 11561; KEGG R00813; MetaNetX MNXR96366

119. Catechol 1,2-dioxygenase; (CATDOX), EC 1.13.11.1
   Catechol + O2 => Cis,cis-Muconate + 2 H+  (cytosol)
   Genes: YP_001084874.1
   Rhea 23852, 23853; KEGG R00817; MetaNetX MNXR96458

120. Cyanide sulfurtransferase (CYANST), EC 2.8.1.1
   Hydrogen cyanide + Thiosulfate => 2 H+ + Sulfite + Thiocyanate  (cytosol)
   Genes: YP_001083585.1 or YP_001084438.1 or YP_001086370.1
   Rhea 16881, 16882; KEGG R01931; MetaNetX MNXR138187

121. Sulfite reductase (NADPH2) (SULR), EC 1.8.1.2
   4 H+ + 3 NADPH + Sulfite => 3 H2O + Hydrogen sulfide + 3 NADP+  (cytosol)
   Genes: YP_001085812.1 or YP_001085854.1
   Rhea 13801, 13802; KEGG R00858; MetaNetX MNXR104650

122. Dihydrodipicolinate reductase (NADH) reversible (DHDPRx_r), EC 1.3.1.26
   2,3-Dihydrodipicolinate + H+ + NADH => NAD+ + 2,3,4,5-Tetrahydrodipicolinate  (cytosol)
   Genes: YP_001086433.1
   KEGG R04198; MetaNetX MNXR134417

123. Dihydrodipicolinate reductase (NADPH) (DHDPRy), EC 1.3.1.26
   2,3-Dihydrodipicolinate + H+ + NADPH => NADP+ + 2,3,4,5-Tetrahydrodipicolinate  (cytosol)
   Genes: YP_001086433.1
   KEGG R04199; MetaNetX MNXR134418

124. Fructose-bisphosphatase (FBP), EC 3.1.3.11
   D-Fructose 1,6-bisphosphate + H2O => D-Fructose 6-phosphate + Phosphate  (cytosol)
   Genes: YP_001085615.1
   Rhea 11064, 11065; KEGG R00762; MetaNetX MNXR99465

125. Glucose 6 phosphate isomerase (G6PI), EC 5.1.3.15, 5.3.1.9
   D-Glucose 6-phosphate <=> Beta D glucose 6 phosphate  (cytosol)
   Genes: YP_001083161.1
   KEGG R02739; MetaNetX MNXR99909

126. Galactonate dehydratase (GALCTND), EC 4.2.1.140, 4.2.1.6
   D-Galactonate => 2-Dehydro-3-deoxy-D-galactonate + H2O  (cytosol)
   Rhea 18649, 18650; KEGG R03033; MetaNetX MNXR99957

127. Glycolaldehyde dehydrogenase (GCALDD), EC 1.2.1.21
   Glycolaldehyde + H2O + NAD+ => Glycolate + 2 H+ + NADH  (cytosol)
   Rhea 20001, 20002; KEGG R01333; MetaNetX MNXR100060

128. Homogentisateoxygen 1 2 oxidoreductase  decyclizing (HGNTOR), EC 1.13.11.5
   Homogentisate + O2 => 4 Maleylacetoacetate + H+  (cytosol)
   Rhea 15449, 15450; KEGG R02519; MetaNetX MNXR100628

129. Maleylacetoacetate isomerase (MACACI), EC 5.2.1.2
   4 Maleylacetoacetate => 4 Fumarylacetoacetate  (cytosol)
   Genes: YP_001083223.1 or YP_001084442.1 or YP_001085116.1 or YP_001086406.1
   Rhea 14817, 14818; KEGG R03181; MetaNetX MNXR101325

130. Fumarylacetoacetase (FUMAC), EC 3.7.1.2
   4 Fumarylacetoacetate + H2O => Acetoacetate + Fumarate + H+  (cytosol)
   Genes: YP_001086405.1
   Rhea 10244, 10245; KEGG R01364; MetaNetX MNXR99706

131. 4-hydroxy-2-oxopentanoate aldolase(p-xylene) (HOPNTAL2), EC 4.1.2.n4, 4.1.3.39, 4.1.3.43
   4-Hydroxy-2-oxohexanoic acid => Propanal + Pyruvate  (cytosol)
   KEGG R05298; MetaNetX MNXR100680

132. 4 hydroxyphenylacetate 3 monooxygenase nadh (HPA3MO), EC 1.14.14.9
   4-Hydroxyphenylacetate + H+ + NADH + O2 => 3-4-Dihydroxyphenylacetate + H2O + NAD+  (cytosol)
   Genes: YP_001083780.1
   KEGG R02698; MetaNetX MNXR95019

133. 3 4 dihydroxyphenylacetate 2 3 dioxygenase (DHPDO), EC 1.13.11.15
   3-4-Dihydroxyphenylacetate + O2 => 2-Hydroxy-5-carboxymethylmuconate-Semialdehyde + H+  (cytosol)
   Rhea 15633, 15634; KEGG R03303; MetaNetX MNXR94835

134. 4 carboxy 2 hydroxymuconate 6 semialdehyde dehydrogenase (CMCMSAD), EC 1.1.1.312, 1.2.1.60
   2-Hydroxy-5-carboxymethylmuconate-Semialdehyde + H2O + NAD+ => 5-Carboxymethyl-2-hydroxymuconate + 2 H+ + NADH  (cytosol)
   Rhea 15681, 15682; KEGG R04418; MetaNetX MNXR94997

135. 5 carboxymethyl 2 hydroxymuconate delta isomerase (CMHMI), EC 5.3.3.10
   5-Carboxymethyl-2-hydroxymuconate + 3 H+ => 5-Carboxy-2-oxohept-3-enedioate  (cytosol)
   Genes: YP_001085125.1
   KEGG R04379; MetaNetX MNXR142618

136. 3-Hydroxypropionyl-CoA hydro-lyase (HPHL), EC 4.2.1.116, 4.2.1.17
   3-Hydroxypropionyl-CoA <=> H2O + Propenoyl-CoA  (cytosol)
   Genes: YP_001083195.1 or YP_001083196.1 or YP_001083628.1 or YP_001083975.1 or YP_001084143.1 or YP_001084371.1 or YP_001084372.1 or YP_001084404.1 or YP_001084597.1 or YP_001085567.1 or YP_001086009.1
   Rhea 26518, 26519; KEGG R03045; MetaNetX MNXR100691

137. Hydroxypyruvate reductase (NADH) (HPYRRx), EC 1.1.1.26, 1.1.1.29, 1.1.1.81
   H+ + Hydroxypyruvate + NADH => (R)-Glycerate + NAD+  (cytosol)
   Genes: YP_001085273.1
   Rhea 17905, 17906; KEGG R01388; MetaNetX MNXR100325

138. Inositol 2-dehydrogenase (INS2D), EC 1.1.1.18
   Myo-Inositol + NAD+ => 2-Inosose + H+ + NADH  (cytosol)
   Genes: YP_001083150.1
   Rhea 16949, 16950; KEGG R01183; MetaNetX MNXR100842

139. Nitrate reductase (NADH) (NITR), EC 1.7.1.1, 1.7.1.2
   H+ + NADH + Nitrate => H2O + NAD+ + Nitrite  (cytosol)
   Genes: YP_001085029.1
   Rhea 17913, 17914; KEGG R00794; MetaNetX MNXR101964

140. Nitrite Reductase (NADH) (NTRIR2x), EC 1.7.1.15, 1.7.1.4
   5 H+ + 3 NADH + Nitrite => 2 H2O + 3 NAD+ + Ammonium  (cytosol)
   Genes: YP_001085033.1 or YP_001085034.1
   Rhea 24628, 24629; KEGG R00787; MetaNetX MNXR102062

141. Nitrite Reductase (NADPH) (NTRIR2y), EC 1.7.1.4
   5 H+ + 3 NADPH + Nitrite => 2 H2O + 3 NADP+ + Ammonium  (cytosol)
   Genes: YP_001085033.1 or YP_001085034.1
   Rhea 24632, 24633; KEGG R00789; MetaNetX MNXR102063

142. Nitrite reductase (NADH) (NTRIRx)
   5 H+ + 3 NADH + Nitrite => H2O + 3 NAD+ + Ammonium hydroxide  (cytosol)
   Genes: YP_001085033.1
   KEGG R00787; MetaNetX MNXR102068

143. Nitrite reductase (NADPH) (NTRIRy), EC 1.7.1.4
   5 H+ + 3 NADPH + Nitrite => H2O + 3 NADP+ + Ammonium hydroxide  (cytosol)
   Genes: YP_001085033.1
   KEGG R00789; MetaNetX MNXR102069

144. 6-phosphogluconolactonase (PGL), EC 3.1.1.31
   6-phospho-D-glucono-1,5-lactone + H2O => 6-Phospho-D-gluconate + H+  (cytosol)
   Genes: YP_001085081.1
   Rhea 12556, 12557; KEGG R02035; MetaNetX MNXR102539

145. Phosphoglycerate mutase (PGM), EC 5.4.2.1, 5.4.2.11, 5.4.2.12
   D-Glycerate 2-phosphate <=> 3-Phospho-D-glycerate  (cytosol)
   Genes: YP_001083307.1
   Rhea 15901, 15902; KEGG R01518; MetaNetX MNXR102547

146. Phosphoglycerate dehydrogenase (PGCD), EC 1.1.1.95
   3-Phospho-D-glycerate + NAD+ => 3-Phosphohydroxypyruvate + H+ + NADH  (cytosol)
   Genes: YP_001086151.1
   Rhea 12641, 12642; KEGG R01513; MetaNetX MNXR102527

147. Propionyl-CoA carboxylase (PPCOAC), EC 6.4.1.3
   ATP + Bicarbonate + Propanoyl-CoA => ADP + H+ + (S)-Methylmalonyl-CoA + Phosphate  (cytosol)
   Genes: YP_001086011.1
   Rhea 23720, 23721; KEGG R01859; MetaNetX MNXR103100

148. Phosphoribosylpyrophosphate synthetase (PRPPS), EC 2.7.6.1
   ATP + Alpha-D-Ribose 5-phosphate <=> AMP + H+ + 5-Phospho-alpha-D-ribose 1-diphosphate  (cytosol)
   Genes: YP_001083869.1 or YP_001084810.1
   KEGG R01049; MetaNetX MNXR103215

149. Ribose-5-phosphate isomerase (RPI), EC 5.3.1.6
   Alpha-D-Ribose 5-phosphate <=> D-Ribulose 5-phosphate  (cytosol)
   Genes: YP_001084944.1
   KEGG R01056; MetaNetX MNXR104084

150. Sulfate adenylyltransferase (SADT), EC 2.7.7.4
   ATP + H+ + Sulfate => Adenosine 5'-phosphosulfate + Diphosphate  (cytosol)
   Genes: YP_001084034.1 and YP_001084035.1
   Rhea 18133, 18134; KEGG R00529; MetaNetX MNXR104240

151. Adenylyl-sulfate kinase (ADSK), EC 2.7.1.25
   Adenosine 5'-phosphosulfate + ATP => ADP + H+ + 3'-Phosphoadenylyl sulfate  (cytosol)
   Genes: YP_001084035.1
   Rhea 24152, 24153; KEGG R00509; MetaNetX MNXR95159

152. Phosphoadenylyl-sulfate reductase (thioredoxin) (PAPSR), EC 1.8.4.8
   3'-Phosphoadenylyl sulfate + Reduced thioredoxin => 2 H+ + Adenosine 3',5'-bisphosphate + Sulfite + Oxidized thioredoxin  (cytosol)
   Genes: YP_001083657.1 or YP_001085789.1 or YP_001085955.1 or YP_001085956.1
   KEGG R02021; MetaNetX MNXR102376

153. Succinyl-diaminopimelate desuccinylase (SDPDS), EC 3.5.1.18
   H2O + N-Succinyl-LL-2,6-diaminoheptanedioate => LL-2,6-Diaminoheptanedioate + Succinate  (cytosol)
   Genes: YP_001085818.1
   Rhea 22608, 22609; KEGG R02734; MetaNetX MNXR104300

154. Diaminopimelate epimerase (DAPE), EC 5.1.1.7
   LL-2,6-Diaminoheptanedioate <=> Meso-2,6-Diaminoheptanedioate  (cytosol)
   Genes: YP_001085650.1
   Rhea 15393, 15394; KEGG R02735; MetaNetX MNXR97143

155. Diaminopimelate decarboxylase (DAPDC), EC 4.1.1.20
   Meso-2,6-Diaminoheptanedioate + H+ => CO2 + L-Lysine  (cytosol)
   Genes: YP_001083087.1 or YP_001085651.1
   Rhea 15101, 15102; KEGG R00451; MetaNetX MNXR97141

156. Lysine decarboxylase (LYSDC), EC 4.1.1.18
   H+ + L-Lysine => 1,5-Diaminopentane + CO2  (cytosol)
   Genes: YP_001083272.1
   Rhea 22352, 22353; KEGG R00462; MetaNetX MNXR101256

157. Lysine racemase (LYSRC), EC 5.1.1.5, 5.1.1.9
   L-Lysine <=> D-Lysine  (cytosol)
   Genes: YP_001084387.1
   Rhea 22864, 22865; KEGG R00460; MetaNetX MNXR101263

158. L-lysine,NADPH:oxygen oxidoreductase (6-hydroxylating) (R00448)
   L-Lysine + O2 + NADPH => N6-Hydroxy-L-lysine + NADP+ + H2O  (cytosol)
   Genes: YP_001085405.1 or YP_001085591.1 or YP_001084677.1
   KEGG R00448

159. Ureidoglycolate hydrolase (UGLYCH), EC 3.5.1.116, 3.5.3.19
   H2O + 2 H+ + (-)-Ureidoglycolate => CO2 + Glyoxylate + 2 Ammonium  (cytosol)
   Genes: YP_001086349.1
   Rhea 19809, 19810; KEGG R00469; MetaNetX MNXR105091

160. Urease (UREA), EC 3.5.1.5
   H2O + 2 H+ + Urea => CO2 + 2 Ammonium  (cytosol)
   Genes: YP_001084051.1 or (YP_001084046.1 and YP_001084047.1 and YP_001084048.2) or (YP_001084045.1 and YP_001084049.2 and YP_001084050.1 and YP_001084051.1 and YP_001084052.1)
   Rhea 20557, 20558; KEGG R00131; MetaNetX MNXR105153

161. VanillinNAD oxidoreductase (VNDH), EC 1.2.1.67
   H2O + NAD+ + Vanillin => 2 H+ + NADH + Vanillate  (cytosol)
   Genes: YP_001084142.1
   Rhea 13309, 13310; KEGG R05699; MetaNetX MNXR105208

162. Vanillateoxygen oxidoreductase  demethylating (VNTDM), EC 1.14.13.82
   H+ + NADH + O2 + Vanillate => 3,4-Dihydroxybenzoate + Formaldehyde + H2O + NAD+  (cytosol)
   Genes: YP_001084147.1 and YP_001084148.1
   Rhea 13021, 13022; KEGG R05274; MetaNetX MNXR105212

163. Protocatechuate 3 4 dioxygenase (PCADYOX), EC 1.13.11.3
   3,4-Dihydroxybenzoate + O2 => Cis,cis-Butadiene-1,2,4-tricarboxylate + 2 H+  (cytosol)
   Genes: YP_001084913.1 and YP_001084914.1
   Rhea 10084, 10085; KEGG R01631; MetaNetX MNXR102399

164. 3 carboxy cis cis muconate cycloisomerase (MUCCY_kt), EC 5.5.1.2
   Cis,cis-Butadiene-1,2,4-tricarboxylate + H+ => 4-Carboxymuconolactone  (cytosol)
   Genes: YP_001084919.1
   Rhea 23656, 23657; KEGG R03307; MetaNetX MNXR101765

165. 4-CARBOXYMUCONOLACTONE-DECARBOXYLASE-RXN (4CMLCL_kt), EC 4.1.1.44
   4-Carboxymuconolactone + H+ => 5-Oxo-4,5-dihydrofuran-2-acetate + CO2  (cytosol)
   Genes: YP_001084915.1 or YP_001085356.1
   KEGG R03470; MetaNetX MNXR94999

166. 3-oxoadipate enol-lactone hydrolase (OXOAEL), EC 3.1.1.24
   5-Oxo-4,5-dihydrofuran-2-acetate + H2O => 3-Oxoadipate + H+  (cytosol)
   Genes: YP_001084879.1
   Rhea 10184, 10185; KEGG R02991; MetaNetX MNXR102247

167. Aldehyde dehydrogenase  formaldehyde  NAD (ALDD1), EC 1.2.1.46
   Formaldehyde + H2O + NAD+ => Formate + 2 H+ + NADH  (cytosol)
   Genes: YP_001084304.1
   Rhea 16425, 16426; KEGG R00604; MetaNetX MNXR95732

168. Formaldehyde glutathione ligase (FALGTHLs), EC 4.4.1.22
   Formaldehyde + Reduced glutathione + H+ => Hydroxymethylglutathione  (cytosol)
   Genes: none (spontaneous)
   Rhea 22488, 22489; KEGG R06982; MetaNetX MNXR99239

169. Formaldehyde dehydrogenase (FALDH2), EC 1.1.1.284
   Hydroxymethylglutathione + NAD+ => 2 H+ + S-Formylglutathione + NADH  (cytosol)
   Genes: YP_001084304.1
   Rhea 19985, 19986; KEGG R06983; MetaNetX MNXR99237

170. S-Formylglutathione hydralase (SFGTHi), EC 3.1.2.12
   S-Formylglutathione + H2O => Formate + Reduced glutathione + H+  (cytosol)
   Genes: YP_001083749.1
   Rhea 14961, 14962; KEGG R00527; MetaNetX MNXR104357

171. 4-hydroxybenzaldehyde dehydrogenase (VNDH_2), EC 1.2.1.28, 1.2.1.64
   4-Hydroxybenzaldehyde + H2O + NAD+ <=> 4-Hydroxybenzoate + 2 H+ + NADH  (cytosol)
   Genes: YP_001084142.1
   Rhea 20305, 20306; KEGG R01293; MetaNetX MNXR105209

172. 4 hydroxybenzoate NADPHoxygen oxidoreductase  3 hydroxylating (4HBHYOX), EC 1.14.13.2, 1.14.13.33
   4-Hydroxybenzoate + H+ + NADPH + O2 => 3,4-Dihydroxybenzoate + H2O + NADP+  (cytosol)
   Genes: YP_001084386.1
   Rhea 19477, 19478; KEGG R01298; MetaNetX MNXR95009

173. Xanthine dehydrogenase (XAND), EC 1.17.1.4
   H2O + NAD+ + Xanthine => H+ + NADH + Urate  (cytosol)
   Genes: YP_001085385.1 and YP_001085386.1
   Rhea 16669, 16670; KEGG R02103; MetaNetX MNXR105225

174. urate,NADH:oxygen oxidoreductase (5-hydroxyisourate forming) (R09514)
   Urate + NADH + H+ + O2 => 5-Hydroxyisourate + NAD+ + H2O  (cytosol)
   Genes: YP_001086347.1
   KEGG R09514

175. Cinnamate dioxygenase (CINNDO), EC 1.14.12.19
   Trans-Cinnamate + H+ + NADH + O2 => Cis-3-(3-carboxyethenyl)-3,5-cyclohexadiene-1,2-diol + NAD+  (cytosol)
   Genes: YP_001083985.1
   Rhea 25058, 25059; KEGG R06783; MetaNetX MNXR96722

176. L-2,4-diaminobutanoate carboxy-lyase (R07650)
   L-2,4-Diaminobutanoate => H+ + 1,3-Diaminopropane; + CO2  (cytosol)
   Genes: YP_001085473.1
   KEGG R07650

177. Acyl-CoA dehydrogenase (butanoyl-CoA) (ACOAD1), EC 1.3.1.44, 1.3.1.9, 1.3.99.2
   Crotonoyl-CoA + H+ + NADH => Butanoyl-CoA + NAD+  (cytosol)
   Genes: YP_001083454.1 or YP_001086010.1
   KEGG R01171; MetaNetX MNXR95305

178. Acyl-CoA dehydrogenase (butanoyl-CoA) (ACOAD1f), EC 1.3.3.6, 1.3.8.1, 1.3.8.7, 1.3.99.-, 1.3.99.3
   Butanoyl-CoA + FAD => Crotonoyl-CoA + FADH2 + 2 H+  (cytosol)
   Genes: YP_001083194.1 or YP_001084846.1 or YP_001086010.1
   Rhea 24004, 24005; KEGG R01175; MetaNetX MNXR95302

179. Pyridoxine oxidase (PYDXNO), EC 1.1.3.12, 1.4.3.5
   O2 + Pyridoxine => Hydrogen peroxide + Pyridoxal  (cytosol)
   Genes: YP_001086310.1
   Rhea 15033, 15034; KEGG R01711; MetaNetX MNXR103363

180. Pyridoxine:NADP+ 4-oxidoreductase (PYDXOR), EC 1.1.1.65
   H+ + NADPH + Pyridoxal => NADP+ + Pyridoxine  (cytosol)
   Genes: YP_001086258.1
   Rhea 16129, 16130; KEGG R01708; MetaNetX MNXR103366